MAGI3 (membrane associated guanylate kinase, WW and PDZ domain containing 3)
Signalling relations curated in SPIKE. Organism: Homo sapiens.

Interacts with: ADRB1 (Y2H) [PMID 17145710]; TJP1 [PMID 10748157]; TGFA [PMID 15652357]; NRCAM (Y2H) [PMID 17145710]; GRIN2B (Y2H) [PMID 10748157]; PTEN [PMID 10748157]; PLXNB3 (Y2H) [PMID 17145710]; ADGRB1 (Y2H) [PMID 10748157]